Organism: Bacillus subtilis 168
Source: SubtiWiki

Genes in order:
1. comGA (BSU_24730): traffic ATPase
2. comGB (BSU_24720): DNA transport machinery
3. comGC (BSU_24710): major pilin
4. comGD (BSU_24700): minor pseudopilin
5. comGE (BSU_24690): minor pseudopilin
6. comGF (BSU_24680): DNA transport machinery
7. comGG (BSU_24670): minor pseudopilin
8. spoIIIL (BSU_24660): forespore factor for efficient signalling of SigK activation in the mother cell

Activated by: comK
Sigma factor: sigA, sigF

Operon: comGA to spoIIIL operon
